Caption: The HER2 pathway is a common target in human breast cancer therapy, revealing promising results for the treatment of cats with mammary tumors.
Paper: Emerging Biomarkers and Targeted Therapies in Feline Mammary Carcinoma. Andreia Gameiro, et al. Vet Sci. 2021 Aug;8(8):164. PMC8402877, F3
Pathway figure: Emerging Biomarkers and Targeted Therapies in Feline Mammary Carcinoma
